ERG29 (SGD:S000004741)
GO-CAM causal activity model. Organism: Saccharomyces cerevisiae S288C.

Annotated activities:
- ERG29 has no recorded molecular function [GO_REF:0000015]
- ERG29 acts in intracellular iron ion homeostasis [PMID 9180083]
- ERG29 acts in mitochondrion organization [PMID 16135527]
- ERG29 acts in ergosterol biosynthetic process [PMID 23892078]
Other statements:
- ERG29 (located in cytoplasm) [PMID 11914276]
- ERG29 (located in endoplasmic reticulum) [PMID 14690591]
- ERG29 (located in nuclear envelope) [PMID 14690591]